Organism: Homo sapiens
Source: miRTarBase
Content: experimentally tested microRNA to target interactions; genes are those of the organism named

Weak evidence from HITS-CLIP, PMID 19536157 (5):
- IGDCC3 (immunoglobulin superfamily DCC subclass member 3)
- ZNF79 (zinc finger protein 79)
- SH3PXD2A (SH3 and PX domains 2A)
- TSPAN1 (tetraspanin 1)
- SACK1F (scaffolding CK1 anchoring protein F)

Weak evidence from HITS-CLIP, PMID 23313552 (4):
- ABHD2 (abhydrolase domain containing 2, acylglycerol lipase)
- MITF (melanocyte inducing transcription factor)
- NUP210 (nucleoporin 210)
- SFT2D2 (SFT2 domain containing 2)

Weak evidence from HITS-CLIP, PMID 23824327 (5):
ZNF431, TLN1, AMER2, SLC44A1, PTPRB

Weak evidence from HITS-CLIP, PMID 27418678 (1):
RASSF9

Weak evidence from PAR-CLIP, PMID 20371350 (8):
B4GALT5, ENTR1, FOXK1, HMGN4, PLXNA4, QSER1, SESN3, TMCC1

Weak evidence from PAR-CLIP, PMID 21572407 (6):
HOXA10, FKBP1A, PTBP1, SERP1, CTDSPL, G3BP1

Weak evidence from PAR-CLIP, PMID 22012620 (8):
HMBOX1, HOXA1, RAB18, SLC12A7, FAM13B, ZNF451, TPBG, BLCAP

Weak evidence from PAR-CLIP, PMID 22100165 (6):
- NEU3 (neuraminidase 3)
- RSF1 (remodeling and spacing factor 1)
- SLC9A8 (solute carrier family 9 member A8)
- SNRPD3 (small nuclear ribonucleoprotein D3 polypeptide)
- ZNF391 (zinc finger protein 391)
- ZNF496 (zinc finger protein 496)

Weak evidence from PAR-CLIP, PMID 22291592 (4):
- AGTPBP1 (ATP/GTP binding carboxypeptidase 1)
- F2RL2 (coagulation factor II thrombin receptor like 2)
- FKBP1C (FKBP prolyl isomerase family member 1C)
- TMEM231 (transmembrane protein 231)

Weak evidence from PAR-CLIP, PMID 23446348 (6):
RPL35A SLC24A4 DVL3 HOXA5 ZNF180 NAA40

Weak evidence from PAR-CLIP, PMID 23592263 (8):
- ALDH9A1 (aldehyde dehydrogenase 9 family member A1)
- ARID1A (AT-rich interaction domain 1A)
- FOXC1 (forkhead box C1)
- HOXA3 (homeobox A3)
- RAB7A (RAB7A, member RAS oncogene family)
- RAPGEF1 (Rap guanine nucleotide exchange factor 1)
- SMIM13 (small integral membrane protein 13)
- TMPPE (transmembrane protein with metallophosphoesterase domain)

Weak evidence from PAR-CLIP, PMID 24398324 (2):
- RNF44 (ring finger protein 44)
- PARD6B (par-6 family cell polarity regulator beta)

Weak evidence from PAR-CLIP, PMID 26701625 (5):
NR6A1, CLDND1, ITPRIPL2, MSN, TGOLN2

Weak evidence from PAR-CLIP, PMID 27292025 (7):
INIP ITPKB MXRA8 PIK3CB PPIA PRPS1 RHD

microRNA: hsa-miR-6830-5p
